MNXR192587: cob(II)alamin:NADP+ oxidoreductase

Reaction: 2 Vitamin B12r (MNXM1104738) + H(+) (MNXM1) + NADP(+) (MNXM5) + 2 H2O (WATER) = 2 Aquacobalamin (MNXM1106043) + NADPH (MNXM738702)
Mass and charge balanced.
EC numbers: 1.16.1.5 (Deleted entry)

The same reaction in each source database:
- ModelSEED rxn00080 (cob(II)alamin:NADP+ oxidoreductase; NADPH:aquacob(III)alamin oxidoreductase; R00107): NADPH + 2 Aquacobalamin = 2 H2O + NADP + H+ + 2 Vitamin B12r
